Organism: Homo sapiens

Regulation collected from pathway and interaction resources:
1. CDK1 (Cyclin-dependent kinase 1) activates [this gene product] [HPRD, PhosphoSite, REACH, SIGNOR, Sparser, dbPTM, iPTMnet, phosphoELM; PMID 17301055, 20463395, 20824657, 21029309, 21403911, 21724752, 22511751, 23325082, 25012575, 25479550, 25672499, 26352374, 26708942, 27030341, 27726420, 28329914, 28648983, 29348461, 29397067, 29438347, 30030364, 30153426, 31228566, 32042098, 32435516, 33028809, 33152171, 33457401, 33608250, 34204285, 17924679, 18088087, 18187866, 18669648, 18838687, 19413330, 19690332]
2. PRKCD (Protein kinase C delta type) activates [this gene product] [HPRD, PhosphoSite, REACH, SIGNOR, iPTMnet, phosphoELM; PMID 18838687, 21119009, 21646527, 21822277, 24561342, 25012575, 26306039, 27831567, 28314909, 29022905, 30091204, 31308800, 31356754, 31744518, 31949126, 31992853, 32433544, 33126710, 33476635, 33802063, 33850876, 33940381, 33941653, 34307369, 34394840, 34475379, 34475475, 34534628, 34722681, 34777009, 34963686, 17301055, 29397067, 29435096, 30153426]
3. CDK5 (Cyclin-dependent kinase 5) activates [this gene product] [PhosphoSite, REACH, RLIMS-P, SIGNOR, Sparser, iPTMnet; PMID 24167410, 24413616, 25012575, 25730670, 26002103, 28548464, 29022905, 29348461, 30035173, 31308800, 32714603, 32883957, 33087694, 33498615, 33804169, 34814918]
4. GSK3B (Glycogen synthase kinase-3 beta) activates (majority of sources) or inhibits [this gene product] [HPRD, Lit-BM-17, PhosphoPoint, PhosphoSite, REACH, SIGNOR, SPIKE, Sparser, iPTMnet; PMID 9731200, 25192600, 23185298, 25390895, 25920809, 27030341, 29463061, 30337876, 33498615, 16189514]
5. PRKD1 (Serine/threonine-protein kinase D1) acts on [this gene product] [PhosphoSite, Sparser; PMID 17553808, 23185298, 27540013, 28436948, 29348461, 31494243, 34038722, 34589283, 29313986, 30567380]
6. CAMK1 (Calcium/calmodulin-dependent protein kinase type 1) activates [this gene product] [REACH, SIGNOR, dbPTM; PMID 24167410, 26915632, 29438347, 31063459, 32714603, 33392184, 17553808, 18695047, 18838687]
7. MAPK1 (Mitogen-activated protein kinase 1) acts on [this gene product] [PhosphoSite, REACH, Sparser, iPTMnet; PMID 25658205, 27030341, 28548464, 28551804, 29337889, 29348461, 29397067, 30765600, 33807275]
8. LRRK2 (Leucine-rich repeat serine/threonine-protein kinase 2) activates [this gene product] [BioGRID, HINT, IntAct, PhosphoSite, REACH, SIGNOR; PMID 24282027, 22228096, 22639965, 23813973, 29541021, 30022868, 32655368]
9. ROCK1 (Rho-associated protein kinase 1) activates [this gene product] [REACH, RLIMS-P, SIGNOR, iPTMnet; PMID 24167410, 25595902, 26915632, 29654945, 31063459, 31578315]
10. MFF (Mitochondrial fission factor) activates [this gene product] [HINT, IntAct, Lit-BM-17, SIGNOR; PMID 23530241, 29464060, 26358295, 21149567]
11. PINK1 (Serine/threonine-protein kinase PINK1, mitochondrial) activates [this gene product] [REACH, SIGNOR; PMID 28060722, 32351292, 32484300, 33546409]
12. FIS1 (Mitochondrial fission 1 protein) activates [this gene product] [BioGRID, HINT, HPRD, Wang; PMID 37866629, 12861026, 29464060]
13. PIM1 (Serine/threonine-protein kinase pim-1) acts on [this gene product] [PhosphoSite, REACH, Sparser; PMID 25659608, 26915632, 29301836]
14. PRKN (E3 ubiquitin-protein ligase parkin) inhibits [this gene product] [HINT, SIGNOR; PMID 21292769, 30629163, 27597885]
15. MAPK3 (Mitogen-activated protein kinase 3) acts on [this gene product] [PhosphoSite, REACH, iPTMnet; PMID 26858267, 27332042]
16. MARCHF5 (E3 ubiquitin-protein ligase MARCHF5) inhibits [this gene product] [BioGRID, SIGNOR; PMID 34870686, 16874301]
17. MTOR (Serine/threonine-protein kinase mTOR) activates [this gene product] [REACH, SIGNOR; PMID 28484465, 34535949]
18. PPP3CA (Protein phosphatase 3 catalytic subunit alpha) activates [this gene product] [DEPOD, SIGNOR; PMID 17721437, 18838687]
19. PPP3CB (Serine/threonine-protein phosphatase 2B catalytic subunit beta isoform) activates [this gene product] [DEPOD, SIGNOR; PMID 17721437, 18838687]
20. PPP3CC (Serine/threonine-protein phosphatase 2B catalytic subunit gamma isoform) activates [this gene product] [DEPOD, SIGNOR; PMID 17721437, 18838687]
21. ABL1 (Tyrosine-protein kinase ABL1) activates [this gene product] [PhosphoSite, REACH, RLIMS-P, SIGNOR; PMID 29022905]
22. CCNB1+CDK1 complex activates [this gene product] [SIGNOR; PMID 17301055]
23. FZR1 (Fizzy-related protein homolog) inhibits [this gene product] [SIGNOR; PMID 21325626]
24. MAP3K10 (Mitogen-activated protein kinase kinase kinase 10) acts on [this gene product] [HPRD, PhosphoPoint; PMID 9742220]
25. MUL1 (Mitochondrial ubiquitin ligase activator of NFKB 1) activates [this gene product] [SIGNOR; PMID 19638400]
26. PPP3CA+PPP3CB+PPP3CC+PPP3R1+PPP3R2 complex activates [this gene product] [SPIKE; PMID 20489733]
27. PPP3CA+PPP3R1 complex activates [this gene product] [SIGNOR; PMID 18838687]
28. PPP3R1 (Calcineurin subunit B type 1) acts on [this gene product] [SIGNOR; PMID 18838687]
29. PRKAA1 (5'-AMP-activated protein kinase catalytic subunit alpha-1) acts on [this gene product] [PhosphoSite, RLIMS-P, iPTMnet; PMID 23979843]
30. Signalling regulators without a cited paper, each acts on [this gene product]: AKT1 [PhosphoSite]; CDK2 [HPRD, PhosphoSite, iPTMnet, phosphoELM]; PRKACA [PhosphoSite, iPTMnet, phosphoELM]; PRKX, PRKY [PhosphoSite, phosphoELM]
31. Signalling regulators without a cited paper, each activates [this gene product]: PGAM5, RIPK3 [KEGG]
32. hsa-miR-21 targets the mRNA of [this gene product] [miRTarBase; PMID 28347692]
33. hsa-miR-499-3p targets the mRNA of [this gene product] [ncRDeathDB; PMID 21186368]
34. hsa-miR-499;hsa-miR-499-5p targets the mRNA of [this gene product] [ncRDeathDB; PMID 21186368]
35. Phosphorylation at Ser40 by GSK3B [PhosphoSite, REACH, SIGNOR, Sparser; PMID 25192600, 33498615]
36. Phosphorylation at Ser44 by GSK3B [PhosphoSite, REACH, SIGNOR, Sparser; PMID 25192600, 33498615]
37. Phosphorylation at Tyr266 by ABL1 [PhosphoSite, REACH, SIGNOR; PMID 29022905]
38. Phosphorylation at Tyr368 by ABL1 [PhosphoSite, REACH, SIGNOR; PMID 29022905]
39. Phosphorylation at Tyr449 by ABL1 [PhosphoSite, REACH, RLIMS-P, SIGNOR; PMID 29022905]
40. Phosphorylation at Ser585 by CDK1 [SIGNOR; PMID 17301055]; CCNB1 [SIGNOR; PMID 17301055]
41. Sumoylation at Lys594 by MUL1 [SIGNOR; PMID 19638400]
42. Phosphorylation at Thr595 by LRRK2 [PhosphoSite, REACH, SIGNOR; PMID 30022868, 32655368, 23813973]
43. Sumoylation at Lys606 by MUL1 [SIGNOR; PMID 19638400]
44. Sumoylation at Lys608 by MUL1 [SIGNOR; PMID 19638400]
45. Phosphorylation at Ser616 by CDK1 [HPRD, PhosphoSite, REACH, SIGNOR, Sparser, dbPTM, phosphoELM; PMID 20463395, 21029309, 21403911, 21724752, 22511751, 23325082, 25012575, 25672499, 26352374, 26708942, 27030341, 28329914, 28648983, 29348461, 29397067, 29438347, 30030364, 30153426, 31228566, 32042098, 32435516, 33152171, 33457401, 33608250, 34204285, 17924679, 18088087, 18187866, 18669648, 18838687, 19413330, 19690332]; CDK5 [PhosphoSite, REACH, RLIMS-P, SIGNOR, Sparser; PMID 24167410, 24413616, 25012575, 25730670, 28548464, 29022905, 29348461, 30035173, 31308800, 32714603, 32883957, 33087694, 33804169, 34814918]; MAPK1 [PhosphoSite, REACH, Sparser; PMID 25658205, 27030341, 28548464, 28551804, 29337889, 29348461, 29397067, 30765600, 33807275]; PRKCD [HPRD, PhosphoSite, REACH, SIGNOR, phosphoELM; PMID 17301055, 25012575, 29022905, 29397067, 29435096, 30153426]; PINK1 [REACH, SIGNOR; PMID 32484300, 33546409]; MAPK3 [PhosphoSite, REACH; PMID 26858267, 27332042]; MTOR [SIGNOR; PMID 34535949]; CDK2 [HPRD, PhosphoSite, phosphoELM]; AKT1 [PhosphoSite]
46. Dephosphorylation at Ser637 by PPP3CA [DEPOD, SIGNOR; PMID 17721437, 18838687]; PPP3CB [DEPOD, SIGNOR; PMID 17721437, 18838687]; PPP3CC [DEPOD, SIGNOR; PMID 17721437, 18838687]; PPP3R1 [SIGNOR; PMID 18838687]
47. Phosphorylation at Ser637 by CAMK1 [REACH, SIGNOR, dbPTM; PMID 24167410, 26915632, 29438347, 31063459, 32714603, 33392184, 17553808, 18695047, 18838687]; ROCK1 [REACH, SIGNOR; PMID 24167410, 25595902, 26915632, 31063459, 31578315]; PIM1 [PhosphoSite, REACH, Sparser; PMID 25659608, 26915632, 29301836]; PRKD1 [PhosphoSite, Sparser; PMID 29313986, 30567380]; PPP3CA [SIGNOR; PMID 18838687]; PPP3CB [SIGNOR; PMID 18838687]; PPP3R1 [SIGNOR; PMID 18838687]; PPP3CC [SIGNOR; PMID 18838687]; PRKAA1 [PhosphoSite, RLIMS-P; PMID 23979843]; PRKACA [PhosphoSite, phosphoELM]; PRKX [PhosphoSite, phosphoELM]; PRKY [PhosphoSite, phosphoELM]
48. Phosphorylation at Ser693 by GSK3B [PhosphoSite, REACH, SIGNOR; PMID 23185298, 25390895, 25920809, 27030341, 29463061]
49. Binding partners, no direction known: [this gene product] [HINT, IntAct, Lit-BM-17; PMID 23530241, 23584531, 29899447, 30914652, 37583827, 38351080, 21701560, 20850011]; MIEF1 [HINT, IntAct; PMID 21701560, 29464060, 30629163]; MIEF1 [HINT, IntAct; PMID 21701560, 29464060, 30629163]; MIEF2 [HINT, IntAct, Lit-BM-17; PMID 21508961, 23530241, 29464060, 29899447]; SIRT3 [HPRD, SPIKE; PMID 16169070]; SUMO2 [BioGRID, HINT; PMID 23524851, 32786267]

Intercellular roles and location: intracellular
SIGNOR pathways: Mitochondrial dynamics in T cell exhaustion

Target: DNM1L
Identifier: O00429
Protein name: Dynamin-1-like protein